promecarb
Homo sapiens, Comparative Toxicogenomics Database, MeSH C009051

Promecarb metabolite affects the activity of protein:
- TP53 (PMID 35435491)
